Reaction: H2O + NADP+ + Hexanal <-> H+ + NADPH + Hexanoate (SABIO-RK)

Bacillus subtilis: aldehyde dehydrogenase (NAD+) (EC 1.2.1.3), gucD (P42236). Source: alpha-ketoglutaric semialdehyde dehydrogenase isozymes involved in metabolic pathways of D-glucarate, D-galactarate, and hydroxy-L-proline. Molecular and metabolic convergent evolution (PMID 17202142).
  H2O + Hexanal + NADP+ => Hexanoate + H+ + NADPH; rate law Michaelis-Menten; recombinant; pH 7.2, 25 °C; concentration(Hexanal) 1e-05 to 0.0005 M, Vmax 1.8e-05 ± 1.167e-06 katal g^-1, Km(Hexanal) 8.14e-05 ± 2.57e-05 M, kcat/Km(Hexanal) 1.88e+04 ± 2600 M^-1 s^-1, kcat 1.47 ± 0.23 s^-1, concentration(NADP+) 0.0015 M
Homo sapiens: aldehyde dehydrogenase [NAD(P)+] (EC 1.2.1.5), ALDH3A1 (P30838). Source: Human aldehyde dehydrogenase 3A1 (ALDH3A1): biochemical characterization and immunohistochemical localization in the cornea (PMID 12943535).
  H2O + NADP+ + Hexanal => Hexanoate + NADPH + H+; tissue corneal epithelium; rate law Michaelis-Menten; recombinant; pH 8, 25 °C; Km(Hexanal) 1.8e-05 ± 1.6e-06 M, Vmax 4.283e-05 ± 9.833e-07 mol s^-1 g^-1, concentration(NADP+) 0.0025 M, concentration(Hexanal) 0 to 0.00018 M